Relations of Homo sapiens N-hexadecanoylsphinganine in HumanCyc, through Pathway Commons
Pathway Commons derived these pairs by rule from the database's reactions. Any PMIDs belong to those reactions, and may not test the pair.

N-hexadecanoylsphinganine is produced from palmitoyl-CoA(4-); sphinganine(1+).